OR4F5 (Homo sapiens): relations recorded in Comparative Toxicogenomics Database
Pathway Commons computed the links between genes from records about chemicals. Many just mean that two genes share a chemical or a treatment in the cited papers.

OR4F5 is affected by CGP 52608 [PMID 28238834]; aflatoxin B1 [PMID 27153756]; amiodarone [PMID 19774075]; cyclosporin A [PMID 27989131].
OR4F5 is in a complex with RORA.